Acarbose
Sus scrofa, Comparative Toxicogenomics Database, MeSH D020909

Effects on cell and tissue processes:
- Acarbose results in decreased alpha-amylase activity, in Pancreas (PMID 28724199)
